Chloroquine (part 4 of 5)
Homo sapiens, Comparative Toxicogenomics Database, MeSH D002738

- Chloroquine results in decreased cell population proliferation, in Retina, Epithelial Cells, Cell Line (PMID 25752684)
- Chloroquine results in decreased cell population proliferation, in Stomach, Stem Cells (PMID 29917191)
- Cyclosporine promotes the reaction [Chloroquine results in decreased cell population proliferation], in T-Lymphocytes (PMID 7554381)
- Fluorouracil promotes the reaction [Chloroquine results in decreased cell population proliferation], in Stomach, Stem Cells (PMID 29917191)
- Chloroquine inhibits the reaction [sodium arsenite results in increased cell projection morphogenesis], in Hepatic Stellate Cells, Cell Line, Transformed (PMID 38477077)
- Chloroquine inhibits the reaction [[Particulate Matter affects cellular iron ion homeostasis] which results in increased abundance of Iron], in Neurons, Cell Line, Tumor, Intracellular Space (PMID 36700298)
- [Bortezomib co-treated with Chloroquine] promotes the reaction [Doxorubicin results in decreased cellular metabolic process], in Breast, Cell Line, Tumor (PMID 30482226)
- [Chloroquine co-treated with aumolertinib] results in decreased cellular metabolic process, in Lung, Cell Line, Tumor (PMID 34219533)
- [Chloroquine co-treated with Bortezomib] results in decreased cellular metabolic process, in Breast, Cell Line, Tumor (PMID 30482226)
- Chloroquine inhibits the reaction [Artesunate results in decreased cellular metabolic process], in Hepatic Stellate Cells, Cell Line (PMID 30551460)
- Chloroquine inhibits the reaction [betulin results in decreased cellular metabolic process], in Bone and Bones, Cell Line, Tumor (PMID 32190974)
- Chloroquine inhibits the reaction [bisphenol A results in decreased cellular metabolic process], in Trophoblasts, Cell Line, Transformed (PMID 38326183)
- Chloroquine inhibits the reaction [Cadmium Chloride results in decreased cellular metabolic process], in Kidney Tubules, Proximal, Epithelial Cells, Cell Line (PMID 33127495)
- Chloroquine inhibits the reaction [calix(6)arene results in decreased cellular metabolic process], in Pancreas, Cell Line, Tumor (PMID 23872419)
- Chloroquine inhibits the reaction [Cannabidiol results in decreased cellular metabolic process], in Epithelial Cells, Cell Line, Tumor (PMID 33244087)
- Chloroquine inhibits the reaction [Disulfiram results in decreased cellular metabolic process], in MCF-7 Cells (PMID 34182011)
- Chloroquine inhibits the reaction [doramectin results in decreased cellular metabolic process], in Brain, Cell Line, Tumor (PMID 35137919)
- Chloroquine inhibits the reaction [dorsomorphin promotes the reaction [Sirolimus results in decreased cellular metabolic process]], in U937 Cells (PMID 31900833)
- Chloroquine inhibits the reaction [dorsomorphin results in decreased cellular metabolic process], in U937 Cells (PMID 31900833)
- Chloroquine inhibits the reaction [EFL1 protein affects cellular metabolic process], in Brain, Cell Line, Tumor (PMID 25015090)
- Chloroquine inhibits the reaction [morusin results in decreased cellular metabolic process], in A549 Cells (PMID 33035517)
- Chloroquine inhibits the reaction [morusin results in decreased cellular metabolic process], in Lung, Cell Line, Tumor (PMID 33035517)
- Chloroquine inhibits the reaction [osimertinib results in decreased cellular metabolic process], in A549 Cells (PMID 30145802)
- Chloroquine inhibits the reaction [osimertinib results in decreased cellular metabolic process], in Lung, Cell Line, Tumor (PMID 30145802)
- Chloroquine inhibits the reaction [Particulate Matter results in decreased cellular metabolic process], in Neurons, Cell Line, Tumor (PMID 36700298)
- Chloroquine inhibits the reaction [sepantronium results in decreased cellular metabolic process], in K562 Cells (PMID 31837377)
- Chloroquine inhibits the reaction [Sirolimus promotes the reaction [dorsomorphin results in decreased cellular metabolic process]], in U937 Cells (PMID 31900833)
- Chloroquine inhibits the reaction [WEHI-539 inhibits the reaction [hydroquinone inhibits the reaction [venetoclax results in decreased cellular metabolic process]]], in U937 Cells (PMID 35561756)
- Chloroquine inhibits the reaction [WEHI-539 promotes the reaction [venetoclax results in decreased cellular metabolic process]], in U937 Cells (PMID 35561756)
- Chloroquine promotes the reaction [4-(2,6-dichlorobenzoylamino)-1H-pyrazole-3-carboxylic acid piperidin-4-ylamide results in decreased cellular metabolic process], in Bone Marrow Cells, Cell Line, Tumor (PMID 32802093)
- Chloroquine promotes the reaction [allyl sulfide results in decreased cellular metabolic process], in Hep G2 Cells (PMID 37209385)
- Chloroquine promotes the reaction [allyl sulfide results in decreased cellular metabolic process], in Liver, Cell Line, Tumor (PMID 37209385)
- Chloroquine promotes the reaction [[Cisplatin co-treated with Gefitinib] results in decreased cellular metabolic process], in Lung, Cell Line, Tumor (PMID 25979647)
- Chloroquine promotes the reaction [flavokawain B results in decreased cellular metabolic process], in Neurons, Cell Line, Tumor (PMID 30025493)
- Chloroquine promotes the reaction [fosbretabulin results in decreased cellular metabolic process], in Bone and Bones, Cell Line, Tumor (PMID 28906492)
- Chloroquine promotes the reaction [N-Methyl-3,4-methylenedioxyamphetamine results in decreased cellular metabolic process], in Neurons, Cell Line, Tumor (PMID 32186374)
- Chloroquine promotes the reaction [palmitoyl glycerol results in decreased cellular metabolic process], in A549 Cells (PMID 37466199)
- Chloroquine promotes the reaction [palmitoyl glycerol results in decreased cellular metabolic process], in Lung, Cell Line, Tumor (PMID 37466199)
- Chloroquine promotes the reaction [SC-66 compound results in decreased cellular metabolic process], in Urinary Bladder, Cell Line, Tumor (PMID 37741534)
- Chloroquine promotes the reaction [[Simvastatin co-treated with Metformin] results in decreased cellular metabolic process], in Prostate, Cell Line, Tumor (PMID 25412314)
- Chloroquine promotes the reaction [tris(1,3-dichloro-2-propyl)phosphate results in decreased cellular metabolic process], in Neurons, Cell Line, Tumor (PMID 28025121)
- Chloroquine results in decreased cellular metabolic process, in Liver, Cell Line, Tumor (PMID 24990399)
- Chloroquine results in decreased cellular metabolic process, in Hep G2 Cells (PMID 24990399, 39778647)
- Chloroquine results in decreased cellular metabolic process, in Brain, Cell Line, Tumor (PMID 23151917)
- Chloroquine results in decreased cellular metabolic process, in MCF-7 Cells (PMID 29649567)
- Chloroquine results in decreased cellular metabolic process, in Bone and Bones, Cell Line, Tumor (PMID 28906492)
- Chloroquine results in decreased cellular metabolic process, in Melanocytes, Cell Line, Tumor (PMID 30339727)
- Chloroquine results in decreased cellular metabolic process, in Lung, Cell Line, Tumor (PMID 33035517)
- Chloroquine results in decreased cellular metabolic process, in A549 Cells (PMID 31054290)
- Chloroquine results in increased cellular metabolic process, in Liver, Cell Line, Tumor (PMID 21858812)
- [Chloroquine results in increased cellular response to cisplatin] which results in decreased cellular metabolic process, in A549 Cells (PMID 36336710)
- [Chloroquine results in increased susceptibility to trametinib] which results in decreased cellular metabolic process, in Melanocytes, Cell Line, Tumor (PMID 30339727)
- dactolisib promotes the reaction [Chloroquine results in decreased cellular metabolic process], in Brain, Cell Line, Tumor (PMID 23151917)
- [Glucose deficiency results in increased susceptibility to Chloroquine] which results in decreased cellular metabolic process, in MCF-7 Cells (PMID 29649567)
- [morusin co-treated with Chloroquine] results in decreased cellular metabolic process, in A549 Cells (PMID 33035517)
- [morusin co-treated with Chloroquine] results in decreased cellular metabolic process, in Lung, Cell Line, Tumor (PMID 33035517)
- NDRG1 protein affects the reaction [Chloroquine promotes the reaction [fosbretabulin results in decreased cellular metabolic process]], in Bone and Bones, Cell Line, Tumor (PMID 28906492)
- NDRG1 protein affects the reaction [Chloroquine results in decreased cellular metabolic process], in Bone and Bones, Cell Line, Tumor (PMID 28906492)
- Sorafenib inhibits the reaction [Chloroquine results in increased cellular metabolic process], in Liver, Cell Line, Tumor (PMID 21858812)
- warangalone analog inhibits the reaction [Chloroquine results in decreased cellular metabolic process], in A549 Cells (PMID 31054290)
- Chloroquine inhibits the reaction [Cisplatin results in decreased cellular response to cisplatin], in Neural Stem Cells, Cell Line, Tumor (PMID 30871063)
- Chloroquine results in increased cellular response to cisplatin, in A549 Cells (PMID 36336710)
- Chloroquine inhibits the reaction [[[Cisplatin results in increased cellular response to xenobiotic stimulus] which results in increased release from viral latency] which results in increased viral DNA genome replication], in Hep G2 Cells (PMID 30550853)
- Chloroquine affects the reaction [Camptothecin results in increased cellular senescence], in MCF-7 Cells (PMID 22927544)
- Chloroquine inhibits the reaction [flavokawain B results in increased cellular senescence], in Neurons, Cell Line, Tumor (PMID 30025493)
- [Atorvastatin co-treated with Chloroquine] results in decreased cholesterol biosynthetic process, in Urinary Bladder, Cell Line, Tumor (PMID 26853465)
- [capivasertib co-treated with Chloroquine] results in decreased cholesterol biosynthetic process, in Urinary Bladder, Cell Line, Tumor (PMID 26853465)
- Chloroquine promotes the reaction [[1,3-dichloro-2-propanol affects cholesterol metabolic process] which results in increased abundance of Cholesterol], in Hep G2 Cells (PMID 33581215)
- Chloroquine promotes the reaction [Sorafenib results in increased cysteine-type endopeptidase activity involved in apoptotic process], in Liver, Cell Line, Tumor (PMID 21858812)
- Chloroquine results in increased cysteine-type endopeptidase activity involved in apoptotic process, in Liver, Cell Line, Tumor (PMID 21858812)
- [Chloroquine results in increased susceptibility to Sorafenib] promotes the reaction [Sorafenib results in increased cysteine-type endopeptidase activity involved in apoptotic process], in Liver, Cell Line, Tumor (PMID 21858812)
- bafilomycin A1 inhibits the reaction [[Chloroquine results in increased vesicle organization] which results in increased cytoplasmic vesicle], in Brain, Cell Line, Tumor (PMID 23151917)
- [Chloroquine results in increased vesicle organization] which results in increased cytoplasmic vesicle, in Brain, Cell Line, Tumor (PMID 23151917)
- [Chloroquine results in increased micturition] which results in decreased detection of cAMP, in Urine (PMID 22791344)
- Chloroquine inhibits the reaction [doramectin results in increased DNA catabolic process, endonucleolytic], in Brain, Cell Line, Tumor (PMID 35137919)
- [Bortezomib co-treated with Chloroquine] results in increased doxorubicin transport, in Breast, Cell Line, Tumor (PMID 30482226)
- [[Bortezomib co-treated with Chloroquine] results in increased doxorubicin transport] which results in increased import of Doxorubicin, in Breast, Cell Line, Tumor (PMID 30482226)
- Chloroquine inhibits the reaction [[THRA protein co-treated with Triiodothyronine] results in increased fatty acid oxidation], in Hep G2 Cells (PMID 24262987)
- Chloroquine inhibits the reaction [Particulate Matter results in increased ferroptosis], in Neurons, Cell Line, Tumor (PMID 36700298)
- Chloroquine affects G0 to G1 transition, in Bone and Bones, Cell Line, Tumor (PMID 28906492)
- Chloroquine promotes the reaction [fosbretabulin affects G0 to G1 transition], in Bone and Bones, Cell Line, Tumor (PMID 28906492)
- NDRG1 protein affects the reaction [Chloroquine affects G0 to G1 transition], in Bone and Bones, Cell Line, Tumor (PMID 28906492)
- NDRG1 protein affects the reaction [Chloroquine promotes the reaction [fosbretabulin affects G0 to G1 transition]], in Bone and Bones, Cell Line, Tumor (PMID 28906492)
- Chloroquine results in decreased glomerular filtration, in Kidney (PMID 22791344)
- Chloroquine inhibits the reaction [[Artesunate results in decreased glutathione biosynthetic process] which results in decreased abundance of Glutathione], in Hepatic Stellate Cells, Cell Line (PMID 30551460)
- Chloroquine results in increased glutathione biosynthetic process, in Hepatic Stellate Cells, Cell Line (PMID 30551460)
- [Chloroquine results in increased glutathione biosynthetic process] which results in increased abundance of Glutathione, in Hepatic Stellate Cells, Cell Line (PMID 30551460)
- Chloroquine inhibits the reaction [[Particulate Matter affects glutathione metabolic process] which results in decreased abundance of Glutathione], in Neurons, Cell Line, Tumor (PMID 36700298)
- Chloroquine inhibits the reaction [Particulate Matter results in decreased glutathione peroxidase activity], in Neurons, Cell Line, Tumor (PMID 36700298)
- Chloroquine results in decreased Golgi organization, in Bone and Bones, Cell Line, Tumor (PMID 29940786)
- Chloroquine promotes the reaction [TNF protein results in increased heterotypic cell-cell adhesion], in A549 Cells (PMID 34255241)
- Chloroquine affects import into cell, in Kidney Tubules, Proximal, Epithelial Cells, Cell Line, Transformed (PMID 39332791)
- [Chloroquine affects import into cell] which results in decreased uptake of bismuth nitrate, in Kidney Tubules, Proximal, Epithelial Cells, Cell Line, Transformed (PMID 39332791)
- [Chloroquine affects import into cell] which results in decreased uptake of bismuth tripotassium dicitrate, in Kidney Tubules, Proximal, Epithelial Cells, Cell Line, Transformed (PMID 39332791)
- [Chloroquine affects response to bismuth] which affects import into cell, in Kidney Tubules, Proximal, Epithelial Cells, Cell Line, Transformed (PMID 39332791)
- [[Chloroquine affects response to bismuth] which affects import into cell] which results in decreased uptake of bismuth nitrate, in Kidney Tubules, Proximal, Epithelial Cells, Cell Line, Transformed (PMID 39332791)
- [[Chloroquine affects response to bismuth] which affects import into cell] which results in decreased uptake of bismuth tripotassium dicitrate, in Kidney Tubules, Proximal, Epithelial Cells, Cell Line, Transformed (PMID 39332791)
- Chloroquine inhibits the reaction [[Mitoxantrone affects import into cell] which results in decreased uptake of Neutral Red], in Myocytes, Cardiac, Cell Line (PMID 36216988)
- Chloroquine inhibits the reaction [[[Lipopolysaccharides results in increased positive regulation of cytokine production involved in inflammatory response] which results in increased interleukin-6 production] which results in increased secretion of IL6 protein], in Leukocytes, Mononuclear (PMID 9002011)
- Chloroquine inhibits the reaction [Artesunate results in increased iron ion export across plasma membrane], in Hepatic Stellate Cells, Cell Line (PMID 30551460)
- Chloroquine results in decreased iron ion export across plasma membrane, in Hepatic Stellate Cells, Cell Line (PMID 30551460)
- Chloroquine inhibits the reaction [[Artesunate results in increased lipid catabolic process] which results in increased abundance of Malondialdehyde], in Hepatic Stellate Cells, Cell Line (PMID 30551460)
- Chloroquine results in decreased lipid catabolic process, in Hepatic Stellate Cells, Cell Line (PMID 30551460)
- [Chloroquine results in decreased lipid catabolic process] which results in decreased abundance of Malondialdehyde, in Hepatic Stellate Cells, Cell Line (PMID 30551460)
- Chloroquine promotes the reaction [1,3-dichloro-2-propanol results in increased lipid droplet formation], in Hep G2 Cells (PMID 33581215)
- Chloroquine promotes the reaction [lead acetate results in increased lipid droplet formation], in Hep G2 Cells (PMID 34842334)
- Chloroquine promotes the reaction [Oleic Acid promotes the reaction [[THRA protein co-treated with Triiodothyronine] results in increased lipid droplet formation]], in Hep G2 Cells (PMID 24262987)
- Chloroquine promotes the reaction [[THRA protein co-treated with Triiodothyronine] results in increased lipid droplet formation], in Hep G2 Cells (PMID 24262987)
- Chloroquine results in increased lipid droplet formation, in Hep G2 Cells (PMID 39778647)
- Chloroquine inhibits the reaction [[bisphenol A results in increased lipid oxidation] which results in increased abundance of Malondialdehyde], in Trophoblasts, Cell Line, Transformed (PMID 38326183)
- Chloroquine inhibits the reaction [[Particulate Matter results in increased lipid oxidation] which results in increased abundance of Malondialdehyde], in Neurons, Cell Line, Tumor (PMID 36700298)
- Chloroquine results in decreased lysosomal lumen acidification, in Hep G2 Cells, Lysosomes (PMID 32702505, 33581215)
- Chloroquine results in increased lysosomal lumen pH elevation, in Astrocytes, Cell Line, Tumor (PMID 28182653)
- Chloroquine results in increased lysosomal lumen pH elevation, in Neural Stem Cells, Cell Line, Tumor (PMID 28182653)
- Chloroquine results in increased lysosomal lumen pH elevation, in HEK293 Cells (PMID 28182653)
- Chloroquine results in increased lysosomal lumen pH elevation, in Hep G2 Cells, Lysosomes (PMID 32702505, 35182693)
- Chloroquine results in decreased lysosomal protein catabolic process, in Breast, Cell Line, Tumor (PMID 30821613)
- Chloroquine results in decreased lysosomal protein catabolic process, in Hep G2 Cells, Lysosomes (PMID 35182693)
- [1,12-benzoperylene co-treated with Chloroquine] results in increased lysosome, in Lung, Cell Line, Transformed (PMID 39701484)
- [Acetylcysteine co-treated with Chloroquine] results in increased lysosome, in Lung, Cell Line, Transformed (PMID 39701484)
- Chloroquine inhibits the reaction [1,12-benzoperylene results in decreased lysosome], in Lung, Cell Line, Transformed (PMID 39701484)
- Chloroquine results in increased lysosome, in Lung, Cell Line, Transformed (PMID 39701484)
- [capivasertib co-treated with Chloroquine] affects lysosome organization, in Urinary Bladder, Cell Line, Tumor (PMID 26853465)
- Chloroquine affects lysosome organization, in Urinary Bladder, Cell Line, Tumor (PMID 26853465)
- Chloroquine inhibits the reaction [Arsenic Trioxide results in increased lysosome organization], in B-Lymphocytes, Cell Line, Tumor (PMID 30338810)
- Chloroquine results in decreased lysosome organization, in B-Lymphocytes, Cell Line, Tumor (PMID 30338810)
- Cholesterol inhibits the reaction [[capivasertib co-treated with Chloroquine] affects lysosome organization], in Urinary Bladder, Cell Line, Tumor (PMID 26853465)
- Cholesterol inhibits the reaction [Chloroquine affects lysosome organization], in Urinary Bladder, Cell Line, Tumor (PMID 26853465)
- Chloroquine results in increased micturition, in Urine (PMID 22791344)
- [Chloroquine results in increased micturition] which affects monoatomic ion homeostasis, in Urine (PMID 22791344)
- Chloroquine inhibits the reaction [[gossypol acetic acid results in increased mitophagy] which results in decreased uptake of mitotracker green FM], in Brain, Cell Line, Tumor (PMID 29938581)
- Chloroquine affects the reaction [[9-bromo-5-(4,5-dimethoxy-1,3-dihydroisobenzofuran-1-yl)-4-methoxy-6-methyl-5,6,7,8-tetrahydro-(1,3)-dioxolo(4,5-g)isoquinoline affects mitotic cell cycle process] which affects mitotic G1 phase], in Prostate, Cell Line, Tumor, Cell Nucleus (PMID 20404319)
- Chloroquine affects monoatomic ion homeostasis, in Urine (PMID 22791344)
- Chloroquine results in increased necrotic cell death, in Kidney Tubules, Proximal, Cell Line (PMID 27511942)
- Chloroquine inhibits the reaction [cordycepin results in increased negative regulation of cell migration], in Tongue, Epithelial Cells, Cell Line, Tumor (PMID 36299321)
- Chloroquine results in increased negative regulation of cell migration, in Urinary Bladder, Cell Line, Tumor (PMID 34278709)
- Chloroquine inhibits the reaction [dactolisib affects negative regulation of cell population proliferation], in Urinary Bladder, Urothelium, Cell Line, Tumor (PMID 23651616)
- Chloroquine promotes the reaction [Cisplatin results in increased negative regulation of cell population proliferation], in Stomach, Cell Line, Tumor, Heterografts (PMID 25987058)
- Chloroquine promotes the reaction [Colistin results in increased negative regulation of cell population proliferation], in A549 Cells (PMID 35378205)
- Chloroquine promotes the reaction [cordycepin results in increased negative regulation of cell population proliferation], in Neuroglia, Cell Line, Tumor (PMID 28987792)
- Chloroquine promotes the reaction [cordycepin results in increased negative regulation of cell population proliferation], in Neurons, Cell Line, Tumor (PMID 28987792)
- Chloroquine promotes the reaction [[Cysteine Proteinase Inhibitors results in decreased activity of USP8 protein] which results in increased negative regulation of cell population proliferation], in Esophagus, Cell Line, Tumor (PMID 35022897)
- Chloroquine promotes the reaction [Doxorubicin results in increased negative regulation of cell population proliferation], in Intestine, Large, Cell Line, Tumor (PMID 31563593)
- Chloroquine results in increased negative regulation of cell population proliferation, in Mammary Glands, Human, Cell Line, Tumor (PMID 24273604)
- Chloroquine results in increased negative regulation of cell population proliferation, in Urinary Bladder, Cell Line, Tumor (PMID 34278709)
- Sirolimus inhibits the reaction [Chloroquine results in increased negative regulation of cell population proliferation], in Urinary Bladder, Cell Line, Tumor (PMID 34278709)
- [LAT2 protein results in increased susceptibility to Chloroquine] which results in increased negative regulation of cellular pH reduction, in Myeloid Progenitor Cells, Cell Line, Tumor, Cytoplasmic Vesicles (PMID 32587277)
- Chloroquine results in increased negative regulation of G1/S transition of mitotic cell cycle, in Lung (PMID 27692344)
- Chloroquine promotes the reaction [lead acetate results in increased negative regulation of lysosomal protein catabolic process], in Hep G2 Cells (PMID 34842334)
- Chloroquine promotes the reaction [[lead acetate results in increased negative regulation of lysosomal protein catabolic process] which results in decreased degradation of SQSTM1 protein], in Hep G2 Cells (PMID 34842334)
- Chloroquine results in increased negative regulation of lysosomal protein catabolic process, in Hep G2 Cells (PMID 34842334)
- [Chloroquine results in increased negative regulation of lysosomal protein catabolic process] which results in decreased degradation of SQSTM1 protein, in Hep G2 Cells (PMID 34842334)
- Chloroquine results in increased negative regulation of p38MAPK cascade, in Lung, Epithelial Cells, Cell Line (PMID 18055026)
- [Chloroquine results in increased negative regulation of p38MAPK cascade] which results in decreased viral life cycle, in Lung, Epithelial Cells, Cell Line (PMID 18055026)
- Chloroquine inhibits the reaction [cordycepin results in increased negative regulation of wound healing], in Tongue, Epithelial Cells, Cell Line, Tumor (PMID 36299321)
- Bortezomib promotes the reaction [Chloroquine results in increased nitric oxide biosynthetic process], in Breast, Cell Line, Tumor (PMID 30482226)
- Bortezomib promotes the reaction [[Chloroquine results in increased nitric oxide biosynthetic process] which results in increased abundance of Nitric Oxide], in Breast, Cell Line, Tumor (PMID 30482226)
- Chloroquine promotes the reaction [Bortezomib results in increased nitric oxide biosynthetic process], in Breast, Cell Line, Tumor (PMID 30482226)
- Chloroquine promotes the reaction [[Bortezomib results in increased nitric oxide biosynthetic process] which results in increased abundance of Nitric Oxide], in Breast, Cell Line, Tumor (PMID 30482226)
- Chloroquine results in increased nitric oxide biosynthetic process, in Breast, Cell Line, Tumor (PMID 30482226)
- [Chloroquine results in increased nitric oxide biosynthetic process] which results in increased abundance of Nitric Oxide, in Breast, Cell Line, Tumor (PMID 30482226)
- Bortezomib promotes the reaction [Chloroquine results in increased nitric-oxide synthase activity], in Breast, Cell Line, Tumor (PMID 30482226)
- Chloroquine promotes the reaction [Bortezomib results in increased nitric-oxide synthase activity], in Breast, Cell Line, Tumor (PMID 30482226)
- Chloroquine results in increased nitric-oxide synthase activity, in Breast, Cell Line, Tumor (PMID 30482226)
- Chloroquine inhibits the reaction [[Dexamethasone co-treated with ascorbate-2-phosphate co-treated with beta-glycerophosphoric acid] results in increased osteoblast differentiation], in Dental Pulp, Mesenchymal Stem Cells, Cells, Cultured (PMID 23111315)
- Chloroquine results in increased pH elevation, in Hep G2 Cells, Lysosomes (PMID 34842334)
- Chloroquine inhibits the reaction [alpinetin inhibits the reaction [TNF protein results in decreased plasma membrane organization]], in Caco-2 Cells (PMID 31676321)
- Chloroquine inhibits the reaction [Biological Products results in increased positive regulation of apoptotic DNA fragmentation], in Mammary Glands, Human, Cell Line, Tumor (PMID 28219700)
- Chloroquine inhibits the reaction [Dronabinol results in increased positive regulation of apoptotic process], in Cell Line, Tumor (PMID 25674907)
- Chloroquine inhibits the reaction [hydroquinone results in increased positive regulation of apoptotic process], in U937 Cells (PMID 35302183)
- Chloroquine inhibits the reaction [hydroxyethyl methacrylate results in increased positive regulation of apoptotic process], in Molar, Dental Pulp, Cells, Cultured (PMID 28184909)
- Chloroquine promotes the reaction [Colistin results in increased positive regulation of apoptotic process], in A549 Cells (PMID 35378205)
- Chloroquine promotes the reaction [cordycepin results in increased positive regulation of apoptotic process], in Neuroglia, Cell Line, Tumor (PMID 28987792)
- Chloroquine promotes the reaction [cordycepin results in increased positive regulation of apoptotic process], in Neurons, Cell Line, Tumor (PMID 28987792)
- Chloroquine promotes the reaction [hydroquinone results in increased positive regulation of apoptotic process], in Lymphoid Progenitor Cells, Cell Line (PMID 28263894)
- Chloroquine promotes the reaction [Niclosamide results in increased positive regulation of apoptotic process], in T-Lymphocytes, Cell Line, Transformed (PMID 26116531)
- Chloroquine promotes the reaction [platycodin D results in increased positive regulation of apoptotic process], in Hep G2 Cells (PMID 25592318)
- Chloroquine promotes the reaction [Quercetin results in increased positive regulation of apoptotic process], in Myeloid Progenitor Cells, Cell Line, Tumor (PMID 25293876)
- Chloroquine promotes the reaction [usnic acid results in increased positive regulation of apoptotic process], in Hep G2 Cells (PMID 25078063)
- Chloroquine promotes the reaction [cordycepin results in increased positive regulation of autophagosome assembly], in Neuroglia, Cell Line, Tumor (PMID 28987792)
